Increase, Mitochondrial dysfunction leads to Occurrence, Cytoplasmic vacuolization (Bile duct cell)
Key event relationship 3158, AOP-Wiki
Upstream event: Increase, Mitochondrial dysfunction
Downstream event: Occurrence, Cytoplasmic vacuolization (Bile duct cell)

Part of:
- Phospholipase A2 (LPLA2) inhibitors leading to hepatotoxicity (AOP 130)